Organism: Streptococcus uberis 0140J
Source: RegPrecise 3
Regulator type: Transcription factor
Regulation mode: repressor
Size: 5 genes in 4 operons
Method: comparative genomics reconstruction; positions are relative to the first gene's start codon

Regulated operons:
Operon clpE
  Site: TAAAGTTTGACCATTTTTGACTAA at -61 (score 6.7)
  clpE (SUB1281): ATP-dependent Clp protease, ATP-binding subunit ClpE
Operon groS-groL
  Site: TTTTTCTTGACTAATTTTGACCAA at -108 (score 6.6)
  groS (SUB1742): Heat shock protein 60 family co-chaperone GroES
  groL (SUB1741): Heat shock protein 60 family chaperone GroEL
Operon clpL
  Site: TTTTTCTTGACCTTTTTTGACCAA at -152 (score 6.9)
  clpL (SUB0776): ATP-dependent Clp protease, ATP-binding subunit
Operon clpP
  Site: TATTATTTGACCTTATTTGACCAA at -98 (score 6.7)
  clpP (SUB0429): ATP-dependent Clp protease proteolytic subunit (EC 3.4.21.92)

Regulon: CtsR regulon
Biological process: Heat shock response
Effector: Heat shock
Regulator family: CtsR
Regulator locus tag: SUB1744
Regulog: CtsR - Streptococcaceae
